Compound: Chivosazole B
KEGG compound C15729

Properties:
  Formula: C48H69NO12
  Exact mass: 851.482
  Mol weight: 852.061
  Sequence: 0 Mak  1 Mak  2 Mtk  3 Mtd  4 Mad  5 Mad  6 Mak  7 Mak  8 Mtn 9 Ser  10 Mad  11 Mak  12 Mtd  13 Mtd  14 Mad  15 Mad  16 Man
  Type: PKNRP
  Organism: Polyangium cellulosum
  Gene: 0-3 chiB [UP:Q2N3T1]; 4-8 chiC [UP:Q2N3T0]; 9-10 chiD [UP:Q2N3S9]; 11-13 chiE [UP:Q2N3S8]; 14-16 chiF [UP:Q2N3S7]

Cross-references:
  PubChem: 47205055
  ChEBI: 80058
  NIKKAJI: J873.537I
